Candidate Homo sapiens genes, from OCR of the figure and alias matching: PINK1, PRKN, SNCA, LRRK2

Caption: Proposed Parkinson Disease Genetic Testing Pathway
Paper: Genetic Testing for Parkinson Disease. Lola Cook, et al. Neurol Clin Pract. 2021 Feb;11(1):69-77. PMC8101316, F1
Pathway figure: Proposed Parkinson Disease Genetic Testing Pathway
